Pathway: 1-deoxy-D-xylulose 5-phosphate biosynthesis
Organism: Chlorobium luteolum (strain DSM 273 / BCRC 81028 / 2530) (Pelodictyon luteolum)

Class: Metabolic intermediate biosynthesis

Sub-pathway: 1-deoxy-D-xylulose 5-phosphate from D-glyceraldehyde 3-phosphate and pyruvate
Step 1 of 1: 1-deoxy-D-xylulose-5-phosphate synthase, gene dxs (Plut_0450), UniProt Q3B5P3, EC 2.2.1.7
  D-glyceraldehyde 3-phosphate + pyruvate + H(+) = 1-deoxy-D-xylulose 5-phosphate + CO2 [RHEA:12605]
  Cofactors: Mg(2+), thiamine diphosphate
  Function: Catalyzes the acyloin condensation reaction between C atoms 2 and 3 of pyruvate and glyceraldehyde 3-phosphate to yield 1-deoxy-D-xylulose-5-phosphate (DXP).
  Evidence for the pathway: by sequence model
